Organism: Mus musculus
Source: CORUM 5.0

Subunits:
1. Foxo1
2. Ppargc1a

Complex: Foxo1-Ppargc1a complex